Porphyrin metabolism

Organism: Toxoplasma gondii ME49
Source: Library of Apicomplexan Metabolic Pathways (LAMP)

Porphyrins are organic aromatic compounds composed of four pyrrole rings interconnected to each other and to the Fe2+ ion. Porphyrins are essential cofactors of many proteins including cytochrome proteins and haemoglobin and myoglobin in humans. The first step in the production of porphyrin in animals is the mitochondrial formation of delta-aminolevulinate from glycine and succinyl-CoA. In humans, this aminolevulinate is then transported to cytosol where the 4-step conversion into Coproporphyrinogen III occurs. The remaining processing of this intermediate to protoporphyrin IX and then to heme takes place in mitochondrion.
The cytochrome proteins in Plasmodium falciparum and Toxoplasma gondii require de novo synthesis of porphyrin. Although P. falciparum obtains heme from host haemoglobin digestion, it cannot utilise them for biosynthesis of its own porphyrin-containing proteins [1] and converts them to hemozoin [2]. The enzymes of de novo heme biosynthesis in P. falciparum (MPMP Porphyrin metabolism pathway) is distributed in mitochondria, cytosol and apicoplast. The first enzyme aminolevulinate synthase localises to mitochondria, whereas the next four enzymes localise to the apicoplast. The enzyme Coproporphyrinogen III oxidase lacks target signals and the last two enzymes catalysing protoporphyrinogen IX to heme are proposed to target mitochondria [3, 4, 5]. The enzymes of T. gondii are also proposed to be distributed in mitochondria, cytosol and apicoplast as in P. falciparum [6].
Various enzymes of this pathway in either P. falciparum or T. gondii have been biochemically characterised and their functions are verified. The P. falciparum ortholog of the enzyme aminolevulinate synthase has first been biochemically characterised by Wilson et al [7]. This is suggested to be a drug target as this enzyme is immunologically distinct, showed differences in inhibitor specificity to mammalian enzymes and it is important for parasite survival [8]. P. falciparum aminolevulinate dehydratase (catalyses conversion of aminolevulinate to porphobilinogen) was cloned, expressed and characterised by Dhanasekaran et al and this study showed that this enzyme is active and functions as an octamer. In addition, this protein does not require metal ion for activity, although it is stimulated to certain extent with Mg2+ ions [9]. The crystal structure of T. gondii aminolevulinate dehydratase was elucidated by Jaffe et al which demonstrated that T. gondii enzyme also behave as octamer and does not contain any metal ions in the active site, although Mg2+ ions are present at the intersections between pro-octamer dimers [10]. Although Plasmodium and Toxoplasma aminolevulinate dehydratase shares some similarity with plant enzymes, the non-dpendence of metal for catalysis is unique to these species. The differences in structure, localisation and metal dependence to human enzyme in addition to the fact that the treatment with succinylacetone kills T. gondii suggests it as a good drug target although it is challenging to design small molecule inhibitors which selectively target parasite enzyme active sites and not those of host [6].
All enzymes required for the catalysis of heme synthesis from glycine and succinyl-CoA are present in T. gondii genome. A hypothetical protein was previously annotated as UROS (4.2.1.75) for P. falciparum in PlasmoDB/MPMP. This had no sequence similarity to any other UROS, but InterProScan showed the presence of the HEM4 domain. It has been experimentally shown that P. falciparum porphobilinogen deaminase (PBD, 2.5.1.61) is bifunctional and can also catalyse UROS activity [11]. Therefore, the annotation has been updated in MPMP. The T. gondii genome has no high confidence orthologs to the hypothetical HEM4 domain containing protein from P. falciparum or to any other UROS enzymes from model organisms. A 1276 amino acid putative protein present in T. gondii is predicted to possess the HemD domain found in UROS enzymes. The presence of UROS activity in Toxoplasma PBD has yet be verified experimentally.
There are two different types of Coproporphyrinogen oxidase (CPOase) and protoporphyrinogen oxidase (PPOase) and they catalyse the reactions in an oxygen-dependent and oxygen-independent manner. Toxoplasma also has the 1.3.99.22 enzyme (oxygen-independent CPOase, HEMN), an enzyme which catalyses the reaction with S-adenosyl methionine as a co-substrate instead of O2 [12] in addition to oxygen-dependent CPOase (1.3.3.3) present in Plasmodium. The oxygen-independent form of PPOase is not present in Toxoplasma. The oxygen-dependent form of CPOase has recently been characterised and this demonstrated that this enzyme is active under aerobic conditions. This study also confirmed its cytosolic localisation using immuno-labelling and western blot analysis of lysates [13]. The enzymes heme oxygenase and biliverdin reductase, present in P. falciparum are absent in T. gondii suggesting the absence of heme degradation (biliverdin and bilirubin synthesis) in T. gondii.
Examples of other protoheme containing proteins in Toxoplasma gondii genome

Sources and fates of metabolites:
- substrate Glycine, from Glycine, serine and cysteine metabolism
- substrate Succinyl-CoA, from Tricarboxylic acid (TCA) cycle
- product 5'-deoxyadenosine, used in Purine metabolism
- substrate S-adenosylmethionine, from Methionine metabolism
- product L-methionine, used in Methionine metabolism

Enzymes:
- Coproporphyrinogen oxidase; EC Number: 1.3.3.3; Gene id: TGME49_223020; Protein localisation: Cytoplasm-nuclear; Localisation data source: Previous publication
- Protoporphyrinogen oxidase; EC Number: 1.3.3.4; Gene id: TGME49_272490; Protein localisation: Nucleus?; Localisation data source: Previous publication
- oxygen-independent coproporphyrinogen-III oxidase; EC Number: 1.3.99.22; Gene id: TGME49_288640
- Aminolevulinate synthase; EC Number: 2.3.1.37; Gene id: TGME49_258690
- Porphobilinogen deaminase; EC Number: 2.5.1.61; Gene id: TGME49_271420; Protein localisation: Apicoplast; Localisation data source: Orthology transformation from P. falciparum
- Uroporphyrinogen decarboxylase; EC Number: 4.1.1.37; Gene id: TGME49_289940
- Aminolevulinate dehydratase; EC Number: 4.2.1.24; Gene id: TGME49_253900; Protein localisation: Apicoplast; Extracellular?; Localisation data source: Orthology transformation from P. falciparum; Previous publication
- Uroporphyrinogen-III synthase; EC Number: 4.2.1.75; Gene id: TGME49_264200
- Holocytochrome-c synthase; EC Number: 4.4.1.17; Gene id: TGME49_293390
- Holocytochrome-c synthase; EC Number: 4.4.1.17; Gene id: TGME49_314042
- Ferrochelatase; EC Number: 4.99.1.1; Gene id: TGME49_258650
- Cytochrome c; EC Number: none; Gene id: TGME49_219750; Protein localisation: Mitochondrion; Localisation data source: Previous publication
- Guanylate cyclase; EC Number: 4.6.1.2; Gene id: TGME49_254370; Protein localisation: Plasma membrane; Localisation data source: Previous publication
- Cytochrome c2; EC Number: none; Gene id: TGME49_229420; Protein localisation: Mitochondrion; Localisation data source: Previous publication
- BCS1; EC Number: none; Gene id: TGME49_243490; Protein localisation: mitochondrion; Localisation data source: Previous publication
- Cytochrome c1; EC Number: none; Gene id: TGME49_246540; Protein localisation: Mitochondrion; Localisation data source: Previous publication
- Cytochrome b5; EC Number: none; Gene id: TGME49_276110; Protein localisation: Cytosol; Localisation data source: Previous publication
